MNXR167490: reaction in the MetaNetX namespace

Reaction: 1,3-di-(9Z-octadecenoyl)-glycerol + H2O = (9Z)-octadecenoate + 1-(9Z-octadecenoyl)-sn-glycerol + H(+)
Mass and charge balanced.

The same reaction in each source database:
- Rhea 38595: 1,3-di-(9Z-octadecenoyl)-glycerol + H2O = 1-(9Z-octadecenoyl)-sn-glycerol + (9Z)-octadecenoate + H(+)
